Candidate Homo sapiens genes, from OCR of the figure and alias matching: SET, APP, KRAS, PIK3R5, PIK3CA, PIK3CB, PIK3CD, PIK3CG, PIK3R1, AKT3, AKT1, AKT2, BAD, RALGDS, MAPK1, MAPK3, MAPK8, TCF7L2, TCF7L1, MAP2K1, LEF1, RAC1, RHO, JUN, FOS, MYC, BIRC5, BRAF, CCND1

Caption: TIF scores for genes in the KEGG colorectal cancer pathway. The regions circled in red and blue are clustered around the early stages of carcinoma, in accordance with the tissue origin being early stage.
Paper: Identification of functional modules that correlate with phenotypic difference: the influence of network topology. Jui-Hung Hung, et al. Genome Biol. 2010;11(2):R23-R23. PMC2872883, F2
Pathway figure: TIF scores for genes in the KEGG colorectal cancer pathway
